KEAP1: innate immunity interactions
Curated in InnateDB. Organism: Homo sapiens.

Complex of 6 interactors (physical association). anti tag coimmunoprecipitation, epithelial cell, embryonic kidney cell line, PMID 21903422
KEAP1 interacts with CUL3 (physical association). anti tag coimmunoprecipitation, embryonic kidney cell line, PMID 17439941; affinity chromatography technology, PMID 17439941; affinity chromatography technology, PMID 15983046; affinity chromatography technology, PMID 17822677; affinity chromatography technology, PMID 15282312; affinity chromatography technology, PMID 15367669; affinity chromatography technology, PMID 15601839; affinity chromatography technology, PMID 15572695; affinity chromatography technology, PMID 16790436; affinity chromatography technology, PMID 18417180; affinity chromatography technology, PMID 18251510; affinity chromatography technology, PMID 20599909; affinity chromatography technology, PMID 20865015; affinity chromatography technology, PMID 20421418; affinity chromatography technology, PMID 19818716; affinity chromatography technology, PMID 20027226; affinity chromatography technology, PMID 20534351; affinity chromatography technology, PMID 22558124; affinity chromatography technology, PMID 22245129; affinity chromatography technology, PMID 21145461; affinity chromatography technology, PMID 22911784; affinity chromatography technology, PMID 21357422; affinity chromatography technology, PMID 24127568; affinity chromatography technology, PMID 24322982; affinity chromatography technology, PMID 22448038
KEAP1 interacts with Sqstm1 (physical association). anti tag coimmunoprecipitation, epithelial cell, embryonic kidney cell line, PMID 20173742
KEAP1 interacts with Stat3 (physical association). pull down, epithelial cell, embryonic kidney cell line, PMID 24013128
KEAP1 interacts with USP11 (physical association). anti tag coimmunoprecipitation, epithelial cell, embryonic kidney cell line, PMID 19615732; affinity chromatography technology, PMID 19615732
KEAP1 physically associates with KEAP1 (physical association). anti tag coimmunoprecipitation, embryonic kidney cell line, PMID 17254749; affinity chromatography technology, PMID 16790436; affinity chromatography technology, PMID 20599909; affinity chromatography technology, PMID 12145307; affinity chromatography technology, PMID 24322982
RELA interacts with KEAP1 (physical association). affinity chromatography technology, PMID 21262351; coimmunoprecipitation, epithelial cell, embryonic kidney cell line, PMID 21988832; affinity chromatography technology, PMID 21988832
SQSTM1 interacts with KEAP1 (physical association). coimmunoprecipitation, epithelial cell, hepatoma cell line, PMID 20173742; anti tag coimmunoprecipitation, epithelial cell, embryonic kidney cell line, PMID 20378532; coimmunoprecipitation, epithelial cell, embryonic kidney cell line, PMID 20378532; pull down, PMID 20452972; anti tag coimmunoprecipitation, epithelial cell, cervical cancer cell line, PMID 20452972; affinity chromatography technology, PMID 19615732; affinity chromatography technology, PMID 20452972; affinity chromatography technology, PMID 20421418; affinity chromatography technology, PMID 20495340; affinity chromatography technology, PMID 20378532; affinity chromatography technology, PMID 21482715; affinity chromatography technology, PMID 23117207; affinity chromatography technology, PMID 23242280; affinity chromatography technology, PMID 24011591; affinity chromatography technology, PMID 24322982; affinity chromatography technology, PMID 23795962